1-(9Z)-octadecenoyl,2-hexadecanoyl-sn-glycerol 3-phosphate (cpd30435) in ModelSEED biochemistry

Formed in:
- Palmitoyl-ACP + 1-octadec-9-enoyl-sn-glycerol 3-phosphate <=> ACP + 1-(9Z)-octadecenoyl,2-hexadecanoyl-sn-glycerol 3-phosphate (rxn34852)
- Palmitoyl-CoA + 1-octadec-9-enoyl-sn-glycerol 3-phosphate <=> CoA + 1-(9Z)-octadecenoyl,2-hexadecanoyl-sn-glycerol 3-phosphate (rxn34862)
- ATP + 1,2-Diacyl-sn-glycerol (1-(9Z)-octadecenoyl,2-hexadecanoyl, 18:1(9Z)/16:0) <=> ADP + H+ + 1-(9Z)-octadecenoyl,2-hexadecanoyl-sn-glycerol 3-phosphate (rxn34886)
Consumed in:
- H2O + 1-(9Z)-octadecenoyl,2-hexadecanoyl-sn-glycerol 3-phosphate <=> Phosphate + 1,2-Diacyl-sn-glycerol (1-(9Z)-octadecenoyl,2-hexadecanoyl, 18:1(9Z)/16:0) (rxn35005)
- 1,2-Diacyl-sn-glycerol (1-hexadecanoyl,2-(11Z)-octadecenoyl, 16:0/18:1(11Z)) + 1-(9Z)-octadecenoyl,2-hexadecanoyl-sn-glycerol 3-phosphate <=> 1-octadec-9-enoyl-sn-glycerol 3-phosphate + Triacylglycerol (16:0/18:1(11Z)/16:0) (rxn35022)
- 1,2-Diacyl-sn-glycerol (1-hexadecanoyl,2-(9Z)-octadecenoyl, 16:0/18:1(9Z)) + 1-(9Z)-octadecenoyl,2-hexadecanoyl-sn-glycerol 3-phosphate <=> 1-octadec-9-enoyl-sn-glycerol 3-phosphate + Triacylglycerol (16:0/18:1(9Z)/16:0) (rxn35031)
- 1,2-Diacyl-sn-glycerol (1-octadecanoyl,2-(9Z)-octadecenoyl, 18:0/18:1(9Z)) + 1-(9Z)-octadecenoyl,2-hexadecanoyl-sn-glycerol 3-phosphate <=> 1-octadec-9-enoyl-sn-glycerol 3-phosphate + Triacylglycerol (18:0/18:1(9Z)/16:0) (rxn35040)
- 1,2-Diacyl-sn-glycerol (1,2-di-(11Z)-octadecenoyl, 18:1(11Z)/18:1(11Z)) + 1-(9Z)-octadecenoyl,2-hexadecanoyl-sn-glycerol 3-phosphate <=> 1-octadec-9-enoyl-sn-glycerol 3-phosphate + Triacylglycerol (18:1(11Z)/18:1(11Z)/16:0) (rxn35049)
- 1,2-Diacyl-sn-glycerol (1-(11Z)-octadecenoyl,2-(9Z)-octadecenoyl, 18:1(11Z)/18:1(9Z)) + 1-(9Z)-octadecenoyl,2-hexadecanoyl-sn-glycerol 3-phosphate <=> 1-octadec-9-enoyl-sn-glycerol 3-phosphate + Triacylglycerol (18:1(11Z)/18:1(9Z)/16:0) (rxn35058)
- 1,2-Diacyl-sn-glycerol (1-(9Z)-octadecenoyl,2-(11Z)-octadecenoyl, 18:1(9Z)/18:1(11Z)) + 1-(9Z)-octadecenoyl,2-hexadecanoyl-sn-glycerol 3-phosphate <=> 1-octadec-9-enoyl-sn-glycerol 3-phosphate + Triacylglycerol (18:1(9Z)/18:1(11Z)/16:0) (rxn35067)
- 1,2-Diacyl-sn-glycerol (1,2-di-(9Z)-octadecenoyl, 18:1(9Z)/18:1(9Z)) + 1-(9Z)-octadecenoyl,2-hexadecanoyl-sn-glycerol 3-phosphate <=> 1-octadec-9-enoyl-sn-glycerol 3-phosphate + Triacylglycerol (18:1(9Z)/18:1(9Z)/16:0) (rxn35076)
- CTP + 3 H+ + 1-(9Z)-octadecenoyl,2-hexadecanoyl-sn-glycerol 3-phosphate <=> PPi + CDP-1-(11Z)-octadecenoyl,2-hexadecanoyl-sn-glycerol (rxn35159)